Pathway figure: Involvement of p53 in cell stress responses and glycosylation-related pathways and the relationship between p53 glycosylation and cancer progression
Paper: FUCA1: An Underexplored p53 Target Gene Linking Glycosylation and Cancer Progression. Die Hu, et al. Cancers (Basel). 2024 Aug;16(15). PMC11311387, F4
Possible Homo sapiens genes, matched automatically to the figure's text: ENTPD5, FUCA1, TIGAR

Caption: Involvement of p53 in cell stress responses and glycosylation-related pathways and the relationship between p53 glycosylation and cancer progression. (a) Upon cellular stress, p53 is upregulated and translocated into the nucleus to transcriptionally regulate genes that are implicated in stress response pathways including the DNA damage response and energy metabolism homeostasis. (b) During the response to DNA damage, wild-type p53 is phosphorylated and activated, which leads to cell cycle arrest and apoptosis via transcription of p21 and NOXA. p53 also transcriptionally regulates expression of alpha-L-Fucosidase 1 (FUCA1) and TP53-induced glycolysis and apoptosis regulator (TIGAR) protein to modulate fucosylation and glycolysis pathways. Hyperactivation of these two pathways is associated with cell proliferation and tumor survival. p53 inhibits pro-proliferative NF-κB activation by favoring phosphorylation (Ser733) of Inhibitor of nuclear factor-κB (IκB) kinase (IKK), which competes with O-GlcNAcylation (Ser733) of IKK. O-GlcNAcylation of p53 (Ser149) competes with phosphorylation (Thr155), which attenuates ubiquitination-mediated p53 degradation as well as p53 nuclear export mediated by Jun activation domain-binding protein 1 (JAB1). Oncogenic mutant of p53 (mt p53) also promotes cancer by inducing N-glycan folding of receptor tyrosine kinases (RTKs) via the transcriptional regulation of ectonucleoside triphosphate diphosphohydrolase 5 (ENTPD5) protein
